Reaction: H2O + N(omega)-methyl-L-Arginine <-> L-Citrulline + Methylamine (SABIO-RK)
MetaNetX Reaction: MNXR126236
Rhea Reaction: 25173

Bos taurus: dimethylargininase (EC 3.5.3.18), DDAH1 (P56965). Source: Characterization of dimethylargininase from bovine brain: evidence for a zinc binding site (PMID 9537995).
  H2O + N(omega)-methyl-L-Arginine => L-Citrulline + Methylamine; tissue brain; rate law Michaelis-Menten; pH 6.2, 37 °C; concentration(N(omega)-methyl-L-Arginine) 0 to 0.005 M, Km(N(omega)-methyl-L-Arginine) 0.00131 ± 0.00012 M, concentration(unknown compound) 5e-07 to 1.5e-06 M, kcat 0.27 ± 0.03 s^-1, kcat/Km(N(omega)-methyl-L-Arginine) 200 ± 30 M^-1 s^-1, Vmax 8.5e-06 ± 1.167e-06 mol s^-1 g^-1
Pseudomonas aeruginosa: arginine deiminase (EC 3.5.3.6), arcA (P13981). Source: Kinetic analysis of Pseudomonas aeruginosa arginine deiminase mutants and alternate substrates provides insight into structural determinants of function (PMID 16430212).
  N(omega)-methyl-L-Arginine + H2O => Methylamine + L-Citrulline; rate law Michaelis-Menten; recombinant; pH 5.6, 25 °C; concentration(unknown compound) 1e-05 M, concentration(N(omega)-methyl-L-Arginine) 0.01 to 0.21 M, kcat 0.01 ± 0.002 s^-1, Km(N(omega)-methyl-L-Arginine) 0.021 ± 0.006 M, kcat/Km(N(omega)-methyl-L-Arginine) 0.46 M^-1 s^-1